Seven transgenic approaches to Fe biofortification of rice
Iron biofortification of rice using different transgenic approaches. Hiroshi Masuda, et al. Rice (N Y). 2013;6(1):40-40. PMC3878263, F1

Seven transgenic approaches to Fe biofortification of rice. The pathway inside the gray dashed-line rectangle shows the biosynthetic pathway for mugineic acid family phytosiderophores (MAs) in graminaceous plants. SAMS, S-Adenosyl-methionine synthase; NAS, NA synthase; NAAT, NA aminotransferase; DMA, 2′-deoxymugineic acid; DMAS, DMA synthase; IDS3, MA synthase (dioxygenase that catalyzes the hydroxylation of DMA and epiHDMA at the 2′ position); Ferritin, iron storage protein; OsYSL2, Fe(II)-NA and Mn(II)-NA transporter; OsIRO2, Fe deficiency-inducible bHLH transcription factor related to Fe homeostasis in rice; OsIRT1, ferric transporter; OsYSL15, Fe(III)-DMA transporter; TOM1, MA transporter. Rice lacks the two dioxygenase genes (IDS2 and IDS3) and secretes only DMA. Approach 1: Enhancing Fe accumulation in seeds by introducing the Fe storage protein, ferritin gene, SoyferH1, SoyferH2 or Pvferritin, under the control of endosperm-specific promoters. Approach 2: Enhancing Fe transport within the plant body by the overexpression of NAS. Approach 3: Enhancing Fe influx to seeds by expression of the Fe(II)-NA transporter gene OsYSL2 under the control of the OsSUT1 promoter. Approach 4: Enhancing Fe uptake and translocation by introduction of the phytosiderophore synthase gene IDS3. Approach 5: Enhanced Fe uptake from soil by overexpression of the Fe transporter gene OsIRT1 or OsYSL15. Approach 6: Enhanced Fe uptake and translocation by overexpression of the OsIRO2 gene. Approach 7: Enhanced Fe translocation from flag leaves to seeds by knockdown of the vacuolar Fe transporter gene OsVIT1 or OsVIT2. The ferritin image was kindly provided by Dr. David S. Goodsell (Scripps Research Institute, La Jolla, CA, USA) and the RCSB PDB.
